Organism: Homo sapiens
Source: CPAD, pathway

Members (18):
BSG, C2orf68, CAV1, CD274, EFEMP2, EPCAM, GRN, HSP90AA1, IL37, MMP2, MYCN, NRSN2, RAP1B, SOX2, SPP1, TGFB1, TM4SF1, TP53

Category: PI3K-Akt-mTOR signaling pathway